Organism: Homo sapiens
Assembly: Heterotrimer

Components:
SCN2B (Sodium channel regulatory subunit beta-2, UniProt O60939), 1 copy
SCN4A (Sodium channel protein type 4 subunit alpha, UniProt P35499), 1 copy
SCN1B (Sodium channel regulatory subunit beta-1, UniProt Q07699), 1 copy

Disease: Paramyotonia congenita of Von Eulenburg is characterized by exercise- or cold-induced myotonia and muscle weakness. Prevalence is unknown. The syndrome is nonprogressive and is transmitted as an autosomal dominant trait. It is caused by mutations in the gene encoding the alpha subunit of the type IV voltage-gated sodium channel (SCN4A; 17q23.3) MONDO:0008195].; An autosomal dominant channelopathy characterized by episodic flaccid generalized muscle weakness associated with high levels of serum potassium. Concurrence of myotonia is found in HYPP patients. [MONDO:0008224].; A disorder closely related to hyperkalemic periodic paralysis, but marked by a lack of alterations in potassium levels during attacks of muscle weakness [MONDO:0008225].; Any congenital myopathy in which the cause of the disease is a mutation in the SCN4A gene. It include is a spectrum of autosomal recessive disorders including congenital myasthenic syndrome, fetal hypokinesia, and congenital myopathy [MONDO:0100121].
Rhea reactions: RHEA:34963
Reactome: R-HSA-443632
PDB structures: 6AGF
EMDB maps: EMD-9617
Evidence: biological system reconstruction evidence based on paralogy evidence used in manual assertion (ECO:0005546)
References: PMID 22473783, PMID 22992729, PMID 30190309

Complex: Nav1.4 voltage-gated sodium channel complex, SCN1B-SCN2B variant
Complex Portal accession: CPX-8665

Voltage-gated sodium (Nav) channel required for the initiation and transmission of electrical impulses and carries Na+ inward across an excitable membrane. SNCA4 channels are found primarily in skeletal muscle.

Properties: The heterotrimeric channel consists of a single pore-forming alpha subunit, a non-covalently linked beta1 or beta3 subunit, and a covalently disulfide-linked beta2 or beta4 subunit. The alpha-subunit has 24 transmembrane segments organized into four domains, each of which contains 6 segments (S1-S6). The first four segments (S1-S4) of each domain form the voltage-sensor domain, and S5, S6 and the pore-loop between them form the central pore through which Na+ ions travel down their electrochemical gradient..The intracellular ends of the four pore-lining S6 helices form an activation gate at the intracellular surface of the membrane whilst the loop connecting domains III and IV forms an inactivation gate.

Gene Ontology: voltage-gated sodium channel complex (GO:0001518); voltage-gated sodium channel activity (GO:0005248); membrane depolarization during action potential (GO:0086010)